Curated chemical-gene interactions, Comparative Toxicogenomics Database
Organism: Homo sapiens

The compound results in decreased activity of protein:
- PTPN1 (PMID 27085377)

Compound: umbelliferone 6-carboxylic acid (MeSH C578831)
